ALG10
Organism: Homo sapiens
Identifier: Q5BKT4
Protein name: Dol-P-Glc:Glc(2)Man(9)GlcNAc(2)-PP-Dol alpha-1,2-glucosyltransferase A

Regulation collected from pathway and interaction resources:
1. Small molecules without a cited paper, each acts on ALG10: 60750 [CancerDrugsDB]

Intercellular roles and location: intracellular, ion channel, transmembrane, transporter